An enzyme

Reaction:
  2-oxo-2H-pyran-4,6-dicarboxylate + H2O = (1E)-4-oxobut-1-ene-1,2,4-tricarboxylate

Reactions in KEGG:
  2-Pyrone-4,6-dicarboxylate + H2O <=> (1E)-4-Oxobut-1-ene-1,2,4-tricarboxylate (R04277)

Substrates:
  2-oxo-2H-pyran-4,6-dicarboxylate; H2O

Products:
  (1E)-4-oxobut-1-ene-1,2,4-tricarboxylate

Pathways:
  Benzoate degradation (map00362)
  Aminobenzoate degradation (map00627)
  Metabolic pathways (map01100)
  Microbial metabolism in diverse environments (map01120)

The enzyme described above: 2-pyrone-4,6-dicarboxylate lactonase
EC 3.1.1.57
Class: Hydrolases > Acting on ester bonds > Carboxylic-ester hydrolases
Systematic name: 2-oxo-2H-pyran-4,6-dicarboxylate lactonohydrolase
Also called: 2-pyrone-4,6-dicarboxylate hydrolase; 2-pyrone-4,6-dicarboxylate lactonohydrolase

Comment:
  The product is most likely the keto-form of 4-oxalomesaconate (as shown in the reaction) [1,2]. It can be converted to the enol-form, 4-hydroxybuta-1,3-diene-1,2,4-trioate, either spontaneously or by EC 5.3.2.8, 4-oxalomesaconate tautomerase [3].

Orthologs:
  2-pyrone-4,6-dicarboxylate lactonase (ligI, K10221)

History:
  EC 3.1.1.57 created 1986, modified 2010

References:
  Kersten PJ et al. 2-pyrone-4,6-dicarboxylic acid, a catabolite of gallic acids in Pseudomonas species. J Bacteriol 152:1154-62 (1982) PMID:7142106
  Maruyama K. Purification and properties of 2-pyrone-4,6-dicarboxylate hydrolase. J Biochem (Tokyo) 93:557-65 (1983) PMID:6841353
  Nogales J et al. Unravelling the gallic acid degradation pathway in bacteria: the gal cluster from Pseudomonas putida. Mol Microbiol 79:359-74 (2011) PMID:21219457
